A drug

[Properties]
* Formula: (C19H24N2O4)2. C4H4O4
* Exact mass: 804.3582
* Mol weight: 804.88

[Efficacy]
* Bronchodilator, beta2-Adrenergic receptor agonist

[Diseases]
* Asthma
* Chronic obstructive pulmonary disease

[Targets]
* ADRB2

[Pathways of the targets]
* Calcium signaling pathway (hsa04020)
* cAMP signaling pathway (hsa04024)
* Neuroactive ligand-receptor interaction (hsa04080)

[Metabolism]
* Enzyme: UGT

[Class]
* Cardiovascular agent
* DG01456  Adrenergic receptor agonist
* DG01455  beta-Adrenergic receptor agonist
* DG01452  beta2-Adrenergic receptor agonist
* Metabolizing enzyme substrate
* DG02924  UGT substrate

The drug described above: Formoterol fumarate (USP)
KEGG drug D01373
Also called: Foradil (TN)

[Classification]
* Anatomical Therapeutic Chemical (ATC) classification > R RESPIRATORY SYSTEM > R03 DRUGS FOR OBSTRUCTIVE AIRWAY DISEASES > R03A ADRENERGICS, INHALANTS > R03AC Selective beta-2-adrenoreceptor agonists > R03AC13 Formoterol
* Anatomical Therapeutic Chemical (ATC) classification > R RESPIRATORY SYSTEM > R03 DRUGS FOR OBSTRUCTIVE AIRWAY DISEASES > R03C ADRENERGICS FOR SYSTEMIC USE > R03CC Selective beta-2-adrenoreceptor agonists > R03CC15 Formoterol
* Drug groups > Cardiovascular agent > DG01456  Adrenergic receptor agonist > DG01455  beta-Adrenergic receptor agonist > DG01452  beta2-Adrenergic receptor agonist > DG01052  Formoterol
* Drug groups > Metabolizing enzyme substrate > DG02924  UGT substrate > DG01052  Formoterol
* Target-based classification of drugs > G Protein-coupled receptors > Rhodopsin family > Adrenaline > ADRB2
* New drug approvals in the USA [br08319.html] > New molecular entities and new therapeutic biological products
* New drug approvals in the USA, Europe and Japan [br08328.html] > Approval dates by FDA, EMA and PMDA
* Drug metabolizing enzymes and transporters [br08309.html] > Drug metabolizing enzymes

[Comment]
* Phenethylamine derivative
* ATC code: R03AC13 R03CC15
* Chemical structure group: DG01052
* Product (DG01052): D01373<US> D05277<JP/US>
* Product (mixture): D10295<US> D11036<JP/US> D11584<JP/US> D11857<US>

[Cross-references]
* CAS: 43229-80-7
* PubChem: 7848436
* ChEBI: 31633
* LigandBox: D01373
* J-GLOBAL: J364.822B
